ZNF554 (Homo sapiens): relations recorded in Comparative Toxicogenomics Database

ZNF554 is affected by Arsenic Trioxide [PMID 20458559]; Lactic Acid [PMID 30851411]; N(alpha)-methyl-L-tryptophan [PMID 31054353]; amiodarone [PMID 19774075]; avobenzone [PMID 31016361]; azathioprine [PMID 22623647]; benzo[e]pyrene [PMID 30157460]; cadmium atom [PMID 24376830]; cyclosporin A [PMID 25562108]; iron dichloride [PMID 35984750]; methapyrilene [PMID 30157460]; methyl methanesulfonate [PMID 23649840]; naphthoquinone [PMID 23811387]; ozone [PMID 35430440]; valproic acid [PMID 29154799].